glycine biosynthesis III (MetaCyc pathway; reactions matched in BKMS-react)

- glutamine-pyruvate transaminase (EC 2.6.1.15); beta-alanine-pyruvate transaminase (EC 2.6.1.18) [Homo sapiens AGXT2; Mus musculus Agxt2]; alanine transaminase (EC 2.6.1.2) [Homo sapiens GPT, GPT2; Mus musculus Gpt, Gpt2; Saccharomyces cerevisiae S288C ALT1; Escherichia coli K-12 alaA, alaC; Arabidopsis thaliana ALAAT1, ALAAT2, GGAT1, GGAT2]; glycine transaminase (EC 2.6.1.4) [Homo sapiens AADAT; Mus musculus Aadat; Arabidopsis thaliana GGAT1, GGAT2]; (R)-3-amino-2-methylpropionate-pyruvate transaminase (EC 2.6.1.40) [Homo sapiens AGXT2; Mus musculus Agxt2]; alanine-glyoxylate transaminase (EC 2.6.1.44) [Homo sapiens AGXT, AGXT2; Mus musculus Agxt, Agxt2; Saccharomyces cerevisiae S288C AGX1; Arabidopsis thaliana AGT2, AGT3, At3g08860, GGAT1, GGAT2, AGT1]; serine-glyoxylate transaminase (EC 2.6.1.45) [Arabidopsis thaliana AGT1]; serine-pyruvate transaminase (EC 2.6.1.51) [Homo sapiens AGXT; Mus musculus Agxt; Arabidopsis thaliana AGT1]; kynurenine-oxoglutarate transaminase (EC 2.6.1.7) [Homo sapiens AADAT, GOT2, KYAT1, KYAT3; Mus musculus Aadat, Got2, Kyat1, Kyat3; Saccharomyces cerevisiae S288C ARO9, BNA3]; amine transaminase (EC 2.6.1.B16): L-alanine + glyoxylate = pyruvate + glycine
   note: natural substrates
   ids: KEGG R00369; MetaCyc ALANINE--GLYOXYLATE-AMINOTRANSFERASE-RXN; SABIO-RK 836; BRENDA BR47693
Gene names in square brackets are Swiss-Prot proteins with that EC number.